MNXR167173: reaction in the MetaNetX namespace

Reaction: a 1,2-diacyl-sn-glycero-3-phosphate [side 1] = a 1,2-diacyl-sn-glycero-3-phosphate [side 2]
Mass and charge balanced. Transport between compartments.
Compounds:
- a 1,2-diacyl-sn-glycero-3-phosphate (MNXM1364417; chebi:58608), C5H5O8P*2, charge -2, SMILES [*]C(=O)OC[C@H](COP(=O)([O-])[O-])OC([*])=O

The same reaction in each source database:
- Rhea 36435: a 1,2-diacyl-sn-glycero-3-phosphate(in) = a 1,2-diacyl-sn-glycero-3-phosphate(out)
